xanthine oxidase
EC 1.17.3.2
Class: Oxidoreductases > Acting on CH or CH2 groups > With oxygen as acceptor
Systematic name: xanthine:oxygen oxidoreductase
Also called: hypoxanthine oxidase; hypoxanthine:oxygen oxidoreductase; Schardinger enzyme; xanthine oxidoreductase; hypoxanthine-xanthine oxidase; xanthine:O2 oxidoreductase; xanthine:xanthine oxidase

Reaction:
  xanthine + H2O + O2 = urate + H2O2

Reactions in KEGG:
  Hydantoin-5-propionate + Hydrogen peroxide <=> 4-Imidazolone-5-propanoate + Oxygen + H2O (R00069)
  Hypoxanthine + Oxygen + H2O <=> Xanthine + Hydrogen peroxide (R01769)
  1-Methylxanthine + H2O + Oxygen <=> 1-Methyluric acid + Hydrogen peroxide (R07942)
  1,7-Dimethylxanthine + Oxygen + H2O <=> 1,7-Dimethyluric acid + Hydrogen peroxide (R07977)
  Theobromine + H2O + Oxygen <=> 3,7-Dimethyluric acid + Hydrogen peroxide (R07978)
  7-Methylxanthine + Oxygen + H2O <=> 7-Methyluric acid + Hydrogen peroxide (R07979)
  6-Mercaptopurine + 2 H2O + 2 Oxygen <=> 6-Thiourate + 2 Hydrogen peroxide (R08235)
  Adenine + H2O + Oxygen <=> 8-Hydroxyadenine + Hydrogen peroxide (R12989)
  8-Hydroxyadenine + H2O + Oxygen <=> 2,8-Dihydroxyadenine + Hydrogen peroxide (R12990)
  Xanthine + H2O + Oxygen <=> Urate + Hydrogen peroxide (R02107)

Substrates:
  xanthine; H2O; O2

Products:
  urate; H2O2

Pathways:
  Purine metabolism (map00230)
  Caffeine metabolism (map00232)
  Drug metabolism - other enzymes (map00983)
  Metabolic pathways (map01100)
  Biosynthesis of secondary metabolites (map01110)

Comment:
  An iron-molybdenum flavoprotein (FAD) containing [2Fe-2S] centres. Also oxidizes hypoxanthine, some other purines and pterins, and aldehydes, but is distinct from EC 1.2.3.1, aldehyde oxidase. Under some conditions the product is mainly superoxide rather than peroxide: RH + H2O + 2 O2 = ROH + 2 O2.- + 2 H+. The mammalian enzyme predominantly exists as an NAD-dependent dehydrogenase (EC 1.17.1.4, xanthine dehydrogenase). During purification the enzyme is largely converted to the O2-dependent xanthine oxidase form (EC 1.17.3.2). The conversion can be triggered by several mechanisms, including the oxidation of cysteine thiols to form disulfide bonds [4,5,7,10] [which can be catalysed by EC 1.8.4.7, enzyme-thiol transhydrogenase (glutathione-disulfide) in the presence of glutathione disulfide] or limited proteolysis, which results in irreversible conversion. The conversion can also occur in vivo [4,6,10].

Orthologs:
  xanthine dehydrogenase/oxidase (XDH, K00106): human XDH; Arabidopsis XDH1, XDH2

History:
  EC 1.17.3.2 created 1961 as EC 1.2.3.2, transferred 1984 to EC 1.1.3.22, modified 1989, transferred 2004 to EC 1.17.3.2, modified 2011

References:
  Avis PG et al. Cellular constituents. The chemistry of xanthine oxidase. Part I. The preparation of a crystalline xanthine oxidase from cow's milk. J Chem Soc (Lond) 1100-1105 (1955)
  Battelli MG and Lorenzoni E. Purification and properties of a new glutathione-dependent thiol:disulphide oxidoreductase from rat liver. Biochem J 207:133-8 (1982) PMID:6960894
  Bray RC. Xanthine oxidase. In: Boyer PD, Lardy H, Myrback K (eds). The Enzymes. 2nd ed. Vol. 7. New York: Academic Press; 1963. p. 533-556.
  Corte ED and Stirpe F. The regulation of rat liver xanthine oxidase. Involvement of thiol groups in the conversion of the enzyme activity from dehydrogenase (type D) into oxidase (type O) and purification of the enzyme. Biochem J 126:739-45 (1972) PMID:4342395
  Ikegami T and Nishino T. The presence of desulfo xanthine dehydrogenase in purified and crude enzyme preparations from rat liver. Arch Biochem Biophys 247:254-60 (1986) PMID:3459393
  Engerson TD et al. Conversion of xanthine dehydrogenase to oxidase in ischemic rat tissues. J Clin Invest 79:1564-70 (1987) PMID:3294898
  Saito T et al. Interconversion between NAD-dependent and O2-dependent types of rat liver xanthine dehydrogenase and difference in kinetic and redox properties between them. Adv Exp Med Biol 253B:179-83 (1989) PMID:2610112
  Carpani G et al. Purification and characterization of mouse liver xanthine oxidase. Arch Biochem Biophys 279:237-41 (1990) PMID:2350174
  Eger BT et al. Purification, crystallization and preliminary X-ray diffraction studies of xanthine dehydrogenase and xanthine oxidase isolated from bovine milk. Acta Crystallogr D Biol Crystallogr 56 Pt 12:1656-8 (2000) PMID:11092937
  Nishino T et al. Mammalian xanthine oxidoreductase - mechanism of transition from xanthine dehydrogenase to xanthine oxidase. FEBS J 275:3278-89 (2008) PMID:18513323
